Receptor: Trpm3
Organism: Mus musculus
Protein name: Transient receptor potential cation channel subfamily M member 3

Ligands in cell-cell communication lists:
1. S100a1 (Protein S100-A1): listed by LIANA mouse consensus
2. Sodium: listed by MEBOCOST; metabolite receptor; channel
3. Sphinganine: listed by MEBOCOST; metabolite receptor; channel
4. Sphingosine: listed by MEBOCOST; metabolite receptor; channel